Turbo design of glycolysis
Organism: Saccharomyces cerevisiae. WikiPathways WP3636.
Classified as: glycolysis pathway

Many catabolic pathways begin with an ATP-requiring activation step, after which further metabolism yields a surplus of ATP. Such a 'turbo' principle is useful but also contains an inherent risk. This is illustrated by a detailed kinetic analysis of glycolysis in a Saccharomyces cerevisiae mutant.
The model has been converted to GPML using the PathSBML plugin from PathVIsio, importing the model BIOMD0000000253 from the BioModels Database directly. The layout has been improved manually.


Compounds: ADP, ATP, Fru 1,6 P2, Glc, HMP, Tre 6 P

References:
- Teusink B et al. (1998) The danger of metabolic pathways with turbo design. Trends Biochem Sci. PMID 9612078